IQGAP2: pathway-derived functional interactions
Reactome functional interaction network. Organism: Homo sapiens.

IQGAP2 inhibits (-) [inhibition, same complex, same reaction] CALM3.
IQGAP2 inhibits (-) [inhibition] CDH1, CTNNA1, CTNNB1, MEN1.
IQGAP2 is functionally linked, without direction, to [same complex, shared input] CDC42, RAC1, RHOG.
IQGAP2 is functionally linked, without direction, to [same reaction, shared input] IQGAP1.
IQGAP2 is functionally linked, without direction, to [shared input] IQGAP3.